Candidate Homo sapiens genes, from OCR of the figure and alias matching: TLR3, TLR8, TLR7, TLR9, MYD88, IRF3, IRF7
Candidate Mus musculus genes, from OCR of the figure and alias matching: Tlr3, Tlr8, Tlr7, Tlr9, Myd88, Tbk1, Tol1, Irf3, Irf7

Caption: Toll-like receptors (TLRs) mediated signal transduction pathway. Toll-like receptors (TLRs) are comprised of at least 11 members. Among 11 members, TLR3, TLR7, TLR8, TLR9 were found to localize on endosome membrane and play an essential role in nucleic acid-sensing. TLR3 can detect dsRNA, and TLR7 and TLR8 recognized ssRNA. And unmethylated CpG motif of ssDNA can activate TLR9. TLRs are comprised of the N-terminal extracellular domain (ECD), transmembrane domain (TM), and C-terminal cytoplasmic Toll/IL-1 receptor domain (TIR). ECD domain is responsible for binding pathogen-associated molecular patterns (PAMPs), and the signaling cascades are conducted through the TIR domain, which recruits TRIF or Myd88 as adapters, to activate NFκB and IRFs
Paper: Targeting nuclear acid-mediated immunity in cancer immune checkpoint inhibitor therapies. Miaoqin Chen, et al. Signal Transduct Target Ther. 2020;5:270. PMC7677403, F2
Pathway figure: Toll-like receptors (TLRs) mediated signal transduction pathway
